Pathway figure: Stable Isotopes for Tracing Cardiac Metabolism in Diseases
Paper: Stable Isotopes for Tracing Cardiac Metabolism in Diseases. Anja Karlstaedt. Front Cardiovasc Med. 2021;8:734364. PMC8631909, F2

Caption: 13C and 2H distribution from labeled glucose in glycolysis and Krebs cycle. (A,B) 13C-glucose is decarboxylated at different steps in the Krebs cycle and oxidative pentose phosphate pathway. Colored circles indicate 13C label for selected metabolic intermediates. [2-13C]glucose and [3-13C]glucose are associated with pyruvate dehydrogenase (PDH) activity producing m+2 and m+3 acetyl-CoA, respectively. Using [1,2-13C]glucose allows to distinguish between glycolysis and oxidative pentose phosphate pathway (PPP) flux. (C) [3-2H]glucose enters the PPP via glucose 6-phosphate (G6P) and decarboxylated to ribulose 5-phosphate (R5P), which generates 2H-NADPH. DHAP, dihydroxyacetone phosphate; G6P, glucose 6-phosphate; G3P, glyceraldehyde 3-phosphate; IDH, isocitrate dehydrogenase; α-KG, α-ketoglutarate; α-KGDH, α-Ketoglutarate dehydrogenase; PDH, pyruvate dehydrogenase; PPP, pentose phosphate pathway; 6PG, 6-phosphogluconate; 2PG, 2-Phosphoglycerate; PEP, phosphoenolpyruvate; R5P, ribulose 5-phosphate.
